Reaction: CO2 + a 3-oxopimeloyl-[acp] methyl ester + ACP = a glutaryl-[acp] methyl ester + Malonyl-acyl-carrierprotein-
Not balanced or not checked.
Compounds:
- CO2 (MNXM13; chebi:16526), CO2, charge 0, SMILES O=C=O
- a 3-oxopimeloyl-[acp] methyl ester (MNXM725938; metacycM:3-Ketopimeloyl-ACP-methyl-esters), C22H35N3O12PS*2, charge -1, SMILES [*]N[C@@H](COP(=O)([O-])OCC(C)(C)[C@@H](O)C(=O)NCCC(=O)NCCSC(=O)CC(=O)CCCC(=O)OC)C([*])=O
- ACP (MNXM740696; seedM:cpd11493)
- a glutaryl-[acp] methyl ester (MNXM727159; metacycM:Glutaryl-ACP-methyl-esters), C20H33N3O11PS*2, charge -1, SMILES [*]N[C@@H](COP(=O)([O-])OCC(C)(C)[C@@H](O)C(=O)NCCC(=O)NCCSC(=O)CCCC(=O)OC)C([*])=O
- Malonyl-acyl-carrierprotein- (MNXM731940; seedM:cpd11492)

The same reaction in each source database:
- ModelSEED: Malonyl-acyl-carrierprotein- + Glutaryl-ACP-methyl-esters = CO2 + ACP + 3-Ketopimeloyl-ACP-methyl-esters

Names: RXN-11479.c; RXN-11479.e; beta-ketoacyl-[acyl-carrier-protein] synthase I
EC numbers: 2.3.1.41 (beta-ketoacyl-[acyl-carrier-protein] synthase I)
Source identifiers: ModelSEED rxn21860, ModelSEED rxn38335
MetaNetX MNXR176057
